endonuclease III DNA lyase; deoxyribonuclease (nth, PA3495)

Organism: Pseudomonas aeruginosa PAO1
Location: Cytoplasmic
General function: DNA metabolic process, DNA repair, base-excision repair
Specific function: 4 iron, 4 sulfur cluster binding, catalytic activity, endonuclease activity, DNA binding, DNA-(apurinic or apyrimidinic site) lyase activity

Gene Ontology
Function: 4 iron, 4 sulfur cluster binding; catalytic activity; endonuclease activity; DNA binding; DNA-(apurinic or apyrimidinic site) lyase activity
Process: DNA metabolic process; DNA repair; base-excision repair